Pathway figure: Canonical miRNA biogenesis pathway
Paper: The Role of miRNAs, miRNA Clusters, and isomiRs in Development of Cancer Stem Cell Populations in Colorectal Cancer. Victoria A. Stark, et al. Int J Mol Sci. 2021 Feb;22(3):1424. PMC7867000, Figure 1
Text mining of the figure suggests these Homo sapiens genes: DROSHA, RAN, NBPF10

Caption: Canonical miRNA biogenesis pathway. RNA polymerase II transcribes DNA of interest into pri-miRNA containing ~80 nucleotides (nts). The Drosha/DGCR8 microprocessing complex cleaves pri-miRNA into pre-miRNA which contains ~65 nts. The Ran-GTP/Exportin-5 complex binds to pre-miRNA and exports it from the nucleus into the cytoplasm. Dicer aids in unwinding and transforming pre-miRNA into an miRNA duplex. The miRNA duplex is then further processed by RISC and Ago2 into mature miRNA containing ~22 nts. Then the miRNA-induced silencing complex miRISC either causes cleavage and degradation or translational repression of its target mRNA.
